Organism: Homo sapiens
Source: OmniPath curated transcription factor targets

Targets, with the resources that list them (1):
- ESR1 (estrogen receptor 1): CollecTRI, DoRothEA, TRRUST; PMID 16636675

Transcription factor: BARX2 (BARX homeobox 2)
